S-Adenosyl-L-methionine (part 2 of 3)
KEGG compound C00019

## Reactions
Carminomycin + S-Adenosyl-L-methionine <=> Daunorubicin + S-Adenosyl-L-homocysteine (R06693, EC 2.1.1.292)
Tetracenomycin E + S-Adenosyl-L-methionine <=> Tetracenomycin A2 + S-Adenosyl-L-homocysteine (R06703, EC 2.1.1.-)
S-Adenosyl-L-methionine + Tetracenomycin B3 <=> S-Adenosyl-L-homocysteine + Tetracenomycin B2 (R06713, EC 2.1.1.-)
4-Demethylpremithramycinone + S-Adenosyl-L-methionine <=> Premithramycinone + S-Adenosyl-L-homocysteine (R06715, EC 2.1.1.-)
Premithramycin A3' + S-Adenosyl-L-methionine <=> Premithramycin A3 + S-Adenosyl-L-homocysteine (R06719, EC 2.1.1.-)
Coumermic acid + 2 dTDP-5-dimethyl-L-lyxose + 2 S-Adenosyl-L-methionine <=> Coumermycin D + 2 dTDP + 2 S-Adenosyl-L-homocysteine (R06767)
Demethyldecarbamoylnovobiocin + S-Adenosyl-L-methionine <=> Decarbamoylnovobiocin + S-Adenosyl-L-homocysteine (R06771, EC 2.1.1.285)
Novclobiocin 105 + S-Adenosyl-L-methionine <=> Novclobiocin 104 + S-Adenosyl-L-homocysteine (R06774)
5-[[(4,7-Dihydroxy-2-oxo-2H-1-benzopyran-3-yl)amino]carbonyl]-4-methyl-1H-pyrrole-3-carboxylate + 3-Amino-4,7-dihydroxycoumarin + ATP + 2 S-Adenosyl-L-methionine <=> Coumermic acid + AMP + Diphosphate + 2 S-Adenosyl-L-homocysteine (R06778)
Genistein + S-Adenosyl-L-methionine <=> Prunetin + S-Adenosyl-L-homocysteine (R06794, EC 2.1.1.150)
Kaempferol + S-Adenosyl-L-methionine <=> Kaempferide + S-Adenosyl-L-homocysteine (R06807, EC 2.1.1.155)
Myricetin + S-Adenosyl-L-methionine <=> Laricitrin + S-Adenosyl-L-homocysteine (R06815, EC 2.1.1.267)
Laricitrin + S-Adenosyl-L-methionine <=> Syringetin + S-Adenosyl-L-homocysteine (R06816, EC 2.1.1.267)
Vitexin 2''-O-beta-L-rhamnoside + S-Adenosyl-L-methionine <=> Isoswertisin 2''-rhamnoside + S-Adenosyl-L-homocysteine (R06824, EC 2.1.1.153)
S-Adenosyl-L-methionine + N-Methylethanolamine phosphate <=> S-Adenosyl-L-homocysteine + Phosphodimethylethanolamine (R06868, EC 2.1.1.103)
S-Adenosyl-L-methionine + Phosphodimethylethanolamine <=> S-Adenosyl-L-homocysteine + Choline phosphate (R06869, EC 2.1.1.103)
Coproporphyrinogen III + 2 S-Adenosyl-L-methionine <=> Protoporphyrinogen IX + 2 CO2 + 2 L-Methionine + 2 5'-Deoxyadenosine (R06895, EC 1.3.98.3)
S-Adenosyl-L-methionine + 27-O-Demethylrifamycin SV <=> S-Adenosyl-L-homocysteine + Rifamycin (R06998, EC 2.1.1.315)
S-Adenosyl-L-methionine + Adenine in rRNA <=> S-Adenosyl-L-homocysteine + rRNA containing N6-methyladenine (R07232, EC 2.1.1.181)
S-Adenosyl-L-methionine + rRNA <=> S-Adenosyl-L-homocysteine + rRNA containing N1-methylguanine (R07233, EC 2.1.1.187, 2.1.1.188)
S-Adenosyl-L-methionine + rRNA <=> S-Adenosyl-L-homocysteine + rRNA containing N2-methylguanine (R07234, EC 2.1.1.171, 2.1.1.172)
S-Adenosyl-L-methionine + gamma-Tocopherol <=> S-Adenosyl-L-homocysteine + alpha-Tocopherol (R07236, EC 2.1.1.95)
S-Adenosyl-L-methionine + Uroporphyrinogen III <=> S-Adenosyl-L-homocysteine + Precorrin 1 (R07237, EC 2.1.1.107)
S-Adenosyl-L-methionine + Precorrin 1 <=> S-Adenosyl-L-homocysteine + Precorrin 2 (R07238, EC 2.1.1.107)
S-Adenosyl-L-methionine + [Cytochrome c]-arginine <=> S-Adenosyl-L-homocysteine + [Cytochrome c]-N(omega)-methylarginine (R07239)
S-Adenosyl-L-methionine + Isoeugenol <=> S-Adenosyl-L-homocysteine + Methylisoeugenol (R07240, EC 2.1.1.146, 2.1.1.279)
S-Adenosyl-L-methionine + Palmatine + 2 NADPH <=> S-Adenosyl-L-homocysteine + Corydaline + 2 NADP+ (R07241, EC 2.1.1.147)
S-Adenosyl-L-methionine + Isoliquiritigenin <=> S-Adenosyl-L-homocysteine + 2'-O-Methylisoliquiritigenin (R07242, EC 2.1.1.154)
S-Adenosyl-L-methionine + Sarcosine <=> S-Adenosyl-L-homocysteine + N,N-Dimethylglycine (R07243, EC 2.1.1.156, 2.1.1.157)
S-Adenosyl-L-methionine + N,N-Dimethylglycine <=> S-Adenosyl-L-homocysteine + Betaine (R07244, EC 2.1.1.157, 2.1.1.161)
9 Malonyl-CoA + 11 NADPH + 10 H+ + S-Adenosyl-L-methionine + Acyl-carrier protein <=> Dihydromonacolin L-[acyl-carrier protein] + 9 CoA + 9 CO2 + 11 NADP+ + S-Adenosyl-L-homocysteine + 6 H2O (R07251, EC 2.3.1.161)
S-Adenosyl-L-methionine + Catechol <=> S-Adenosyl-L-homocysteine + Guaiacol (R07330, EC 2.1.1.6)
S-Adenosyl-L-methionine + 4'-Hydroxyisoflavone <=> S-Adenosyl-L-homocysteine + 4'-Methoxyisoflavone (R07331, EC 2.1.1.46)
S-Adenosyl-L-methionine + 7-Hydroxyisoflavone <=> S-Adenosyl-L-homocysteine + 7-Methoxyisoflavone (R07375, EC 2.1.1.150)
Cycloartenol + S-Adenosyl-L-methionine <=> 24-Methylidenecycloartanol + S-Adenosyl-L-homocysteine (R07481, EC 2.1.1.41)
2-Methyl-6-phytylquinol + S-Adenosyl-L-methionine <=> 2,3-Dimethyl-5-phytylquinol + S-Adenosyl-L-homocysteine (R07501, EC 2.1.1.295)
delta-Tocopherol + S-Adenosyl-L-methionine <=> beta-Tocopherol + S-Adenosyl-L-homocysteine (R07504, EC 2.1.1.95)
3,4-Dehydrorhodopin + S-Adenosyl-L-methionine <=> Anhydrorhodovibrin + S-Adenosyl-L-homocysteine (R07521, EC 2.1.1.210)
Hydroxyspirilloxanthin + S-Adenosyl-L-methionine <=> Spirilloxanthin + S-Adenosyl-L-homocysteine (R07524, EC 2.1.1.210)
1-Hydroxy-1,2-dihydrolycopene + S-Adenosyl-L-methionine <=> 3,4-Dihydroanhydrorhodovibrin + S-Adenosyl-L-homocysteine (R07527, EC 2.1.1.210)
3',4'-Dihydrorhodovibrin + S-Adenosyl-L-methionine <=> 3,4,3',4'-Tetrahydrospirilloxanthin + S-Adenosyl-L-homocysteine (R07529, EC 2.1.1.210)
Chloroxanthin + S-Adenosyl-L-methionine <=> 3,4-Dihydrospheroidene + S-Adenosyl-L-homocysteine (R07533, EC 2.1.1.210)
Demethylspheroidene + S-Adenosyl-L-methionine <=> Spheroidene + S-Adenosyl-L-homocysteine (R07535, EC 2.1.1.210)
S-Adenosyl-L-methionine + 2,7,4'-Trihydroxyisoflavanone <=> S-Adenosyl-L-homocysteine + 2,7-Dihydroxy-4'-methoxyisoflavanone (R07722, EC 2.1.1.212)
Daidzein + S-Adenosyl-L-methionine <=> Isoformononetin + S-Adenosyl-L-homocysteine (R07724, EC 2.1.1.150)
(+)-6a-Hydroxymaackiain + S-Adenosyl-L-methionine <=> Pisatin + S-Adenosyl-L-homocysteine (R07750, EC 2.1.1.270)
[Protein]-N6-(octanoyl)-L-lysine + [Fe-S] cluster scaffold protein carrying a [4Fe-4S]2+ cluster + 2 S-Adenosyl-L-methionine + 2 Reduced [2Fe-2S] ferredoxin + 8 H+ <=> [Protein]-N6-[(R)-dihydrolipoyl]-L-lysine + [Fe-S] cluster scaffold protein + 2 Hydrogen sulfide + 4 Fe2+ + 2 L-Methionine + 2 5'-Deoxyadenosine + 2 Oxidized [2Fe-2S] ferredoxin (R07767, EC 2.8.1.8)
Cobalt-precorrin 5B + S-Adenosyl-L-methionine <=> Cobalt-precorrin 6 + S-Adenosyl-L-homocysteine (R07773, EC 2.1.1.195)
Cobalt-dihydro-precorrin 6 + S-Adenosyl-L-methionine <=> Cobalt-precorrin 7 + S-Adenosyl-L-homocysteine + CO2 (R07774, EC 2.1.1.196)
Cobalt-precorrin 7 + S-Adenosyl-L-methionine <=> Cobalt-precorrin 8 + S-Adenosyl-L-homocysteine (R07775, EC 2.1.1.289)
S-Adenosyl-L-methionine + Xanthosine <=> S-Adenosyl-L-homocysteine + 7-Methylxanthosine (R07917, EC 2.1.1.158)
S-Adenosyl-L-methionine + 7-Methylxanthine <=> S-Adenosyl-L-homocysteine + Theobromine (R07919, EC 2.1.1.159, 2.1.1.160)
S-Adenosyl-L-methionine + Theobromine <=> S-Adenosyl-L-homocysteine + Caffeine (R07920, EC 2.1.1.160)
S-Adenosyl-L-methionine + 1,7-Dimethylxanthine <=> S-Adenosyl-L-homocysteine + Caffeine (R07921, EC 2.1.1.160)
S-Adenosyl-L-methionine + 7-Methylxanthine <=> S-Adenosyl-L-homocysteine + 1,7-Dimethylxanthine (R07922)
Desmethylxanthohumol + S-Adenosyl-L-methionine <=> Xanthohumol + S-Adenosyl-L-homocysteine (R08004, EC 2.1.1.338)
Farnesoic acid + S-Adenosyl-L-methionine <=> Methyl farnesoate + S-Adenosyl-L-homocysteine (R08147, EC 2.1.1.325)
Juvenile hormone III acid + S-Adenosyl-L-methionine <=> Juvenile hormone III + S-Adenosyl-L-homocysteine (R08151, EC 2.1.1.325)
6-Mercaptopurine + S-Adenosyl-L-methionine <=> 6-Methylmercaptopurine + S-Adenosyl-L-homocysteine (R08236, EC 2.1.1.67)
6-Thioinosine-5'-monophosphate + S-Adenosyl-L-methionine <=> 6-Methylthiopurine 5'-monophosphate ribonucleotide + S-Adenosyl-L-homocysteine (R08239, EC 2.1.1.67)
6-Thioguanosine monophosphate + S-Adenosyl-L-methionine <=> 6-Methylthioguanosine monophosphate + S-Adenosyl-L-homocysteine (R08246, EC 2.1.1.67)
Xanthine + 2 S-Adenosyl-L-methionine <=> Theophylline + 2 S-Adenosyl-L-homocysteine (R08410)
Norbelladine + S-Adenosyl-L-methionine <=> 4'-O-Methylnorbelladine + S-Adenosyl-L-homocysteine (R08437, EC 2.1.1.336)
Norgalanthamine + S-Adenosyl-L-methionine <=> Galanthamine + S-Adenosyl-L-homocysteine (R08441, EC 2.1.1.-)
Anhalonidine + S-Adenosyl-L-methionine <=> Anhalonine + S-Adenosyl-L-homocysteine (R08446, EC 2.1.1.-)
Isoandrocymbine + S-Adenosyl-L-methionine <=> O-Methylandrocymbine + S-Adenosyl-L-homocysteine (R08449, EC 2.1.1.-)
Floramultine + S-Adenosyl-L-methionine <=> Kreysigine + S-Adenosyl-L-homocysteine (R08455, EC 2.1.1.-)
D-Cathine + S-Adenosyl-L-methionine <=> (+)-(1S,2S)-Pseudoephedrine + S-Adenosyl-L-homocysteine (R08465, EC 2.1.1.-)
(-)-Norephedrine + S-Adenosyl-L-methionine <=> Ephedrine + S-Adenosyl-L-homocysteine (R08467, EC 2.1.1.-)
S-Adenosyl-L-methionine + Peptide 2-[3-carboxy-3-(methylammonio)propyl]-L-histidine <=> S-Adenosyl-L-homocysteine + Peptide 2-[3-carboxy-3-(dimethylammonio)propyl]-L-histidine (R08468, EC 2.1.1.98)
S-Adenosyl-L-methionine + Peptide 2-[3-carboxy-3-(dimethylammonio)propyl]-L-histidine <=> S-Adenosyl-L-homocysteine + Peptide diphthine (R08469, EC 2.1.1.98)
S-Adenosyl-L-methionine + N-Methylserotonin <=> S-Adenosyl-L-homocysteine + Bufotenine (R08537, EC 2.1.1.49)
S-Adenosyl-L-methionine + 5-Hydroxyxanthotoxin <=> S-Adenosyl-L-homocysteine + Isopimpinellin (R08538, EC 2.1.1.69)
S-Adenosyl-L-methionine + L-Tryptophan <=> S-Adenosyl-L-homocysteine + L-2-Methyltryptophan (R08547, EC 2.1.1.106)
dTDP-4-amino-4,6-dideoxy-D-glucose + S-Adenosyl-L-methionine + Reduced acceptor <=> dTDP-3-oxo-4,6-dideoxy-D-glucose + Ammonia + L-Methionine + 5'-Deoxyadenosine + Acceptor (R08583, EC 4.3.1.30)
Dehypoxanthine futalosine + S-Adenosyl-L-methionine <=> Cyclic dehypoxanthine futalosine + 5'-Deoxyadenosine + L-Methionine (R08588, EC 1.21.98.1)
2-Polyprenyl-6-hydroxyphenol + S-Adenosyl-L-methionine <=> 2-Polyprenyl-6-methoxyphenol + S-Adenosyl-L-homocysteine (R08769, EC 2.1.1.222)
3,4-Dihydroxy-5-polyprenylbenzoate + S-Adenosyl-L-methionine <=> 3-Methoxy-4-hydroxy-5-polyprenylbenzoate + S-Adenosyl-L-homocysteine (R08771, EC 2.1.1.114)
2-Polyprenyl-3-methyl-5-hydroxy-6-methoxy-1,4-benzoquinone + S-Adenosyl-L-methionine <=> Ubiquinone + S-Adenosyl-L-homocysteine (R08781, EC 2.1.1.64)
(S)-Reticuline + S-Adenosyl-L-methionine <=> Laudanine + S-Adenosyl-L-homocysteine (R08787, EC 2.1.1.291)
(R)-Reticuline + S-Adenosyl-L-methionine <=> Laudanine + S-Adenosyl-L-homocysteine (R08788, EC 2.1.1.291)
S-Adenosyl-L-methionine + (S)-Canadine <=> S-Adenosyl-L-homocysteine + (S)-cis-N-Methylcanadine (R08789, EC 2.1.1.122)
(S)-Corytuberine + S-Adenosyl-L-methionine <=> Magnoflorine + S-Adenosyl-L-homocysteine (R08791, EC 2.1.1.337)
S-Adenosyl-L-methionine + (S)-6-O-Methylnorlaudanosoline <=> S-Adenosyl-L-homocysteine + 3'-Hydroxy-N-methyl-(S)-coclaurine (R08794, EC 2.1.1.115)
1-(3,4-Dihydroxyphenyl)-1-decene-3,5-dione + S-Adenosyl-L-methionine <=> 1-Dehydro-[6]-gingerdione + S-Adenosyl-L-homocysteine (R08803, EC 2.1.1.-)
1-(3,4-Dihydroxyphenyl)-5-hydroxy-3-decanone + S-Adenosyl-L-methionine <=> [6]-Gingerol + S-Adenosyl-L-homocysteine (R08804, EC 2.1.1.-)
N-Acetyldemethylphosphinothricin + Methylcobalamin + S-Adenosyl-L-methionine + H+ + e- <=> N-Acetylphosphinothricin + Cob(II)alamin + 5'-Deoxyadenosine + L-Methionine (R08873, EC 2.1.1.326)
N-Acetyldemethylphosphinothricin tripeptide + Methylcobalamin + S-Adenosyl-L-methionine + H+ + e- <=> N-Acetylbialaphos + Cob(II)alamin + 5'-Deoxyadenosine + L-Methionine (R08875, EC 2.1.1.326)
2-Deoxy-scyllo-inosamine + S-Adenosyl-L-methionine <=> 3-Amino-2,3-dideoxy-scyllo-inosose + L-Methionine + 5'-Deoxyadenosine (R08893, EC 1.1.99.38)
dTDP-4-amino-2,3,4,6-tetradeoxy-D-glucose + 2 S-Adenosyl-L-methionine <=> dTDP-D-forosamine + 2 S-Adenosyl-L-homocysteine (R08932, EC 2.1.1.324)
S-Adenosyl-L-methionine + dTDP-4-oxo-2,6-dideoxy-D-allose <=> S-Adenosyl-L-homocysteine + dTDP-3-methyl-4-oxo-2,6-dideoxy-D-glucose (R08933, EC 2.1.1.-)
Butyryl-[acp] + S-Adenosyl-L-methionine <=> Acyl-carrier protein + 5'-Methylthioadenosine + N-Butyryl-L-homoserine lactone (R08939, EC 2.3.1.184)
Acyl-[acyl-carrier protein] + S-Adenosyl-L-methionine <=> Acyl-carrier protein + 5'-Methylthioadenosine + N-Acyl-L-homoserine lactone (R08940, EC 2.3.1.184)
S-Adenosyl-L-methionine + TRIBOA-glucoside <=> S-Adenosyl-L-homocysteine + DIMBOA-glucoside (R08973, EC 2.1.1.241)
N1,N5,N10-Tri(hydroxyferuloyl) spermidine + S-Adenosyl-L-methionine <=> N1,N5-Di(hydroxyferuloyl)-N10-sinapoyl spermidine + S-Adenosyl-L-homocysteine (R08987, EC 2.1.1.-)
Bacteriochlorophyllide d + S-Adenosyl-L-methionine <=> Bacteriochlorophyllide c + S-Adenosyl-L-homocysteine (R09063, EC 2.1.1.333)
1,2-Diacyl-sn-glycerol + S-Adenosyl-L-methionine <=> Diacylglycerylhomoserine + 5'-Methylthioadenosine (R09072)
Diacylglycerylhomoserine + 3 S-Adenosyl-L-methionine <=> Diacylglyceryl-N,N,N-trimethylhomoserine + 3 S-Adenosyl-L-homocysteine (R09073)
1-Hydroxypyrene + S-Adenosyl-L-methionine <=> 1-Methoxypyrene + S-Adenosyl-L-homocysteine (R09177, EC 2.1.1.-)
S-Adenosyl-L-methionine + Pretetramid <=> S-Adenosyl-L-homocysteine + 6-Methylpretetramide (R09189, EC 2.1.1.-)
4-Amino-anhydrotetracycline + 2 S-Adenosyl-L-methionine <=> Anhydrotetracycline + 2 S-Adenosyl-L-homocysteine (R09191, EC 2.1.1.335)
S-Adenosyl-L-methionine + Methaneselenol <=> S-Adenosyl-L-homocysteine + Dimethyl selenide (R09369, EC 2.1.1.-)
S-Adenosyl-L-methionine + Dimethyl selenide <=> S-Adenosyl-L-homocysteine + Trimethylselenonium (R09370, EC 2.1.1.96)
S-Adenosyl-L-methionine + Hydrogen selenide <=> S-Adenosyl-L-homocysteine + Methaneselenol (R09371, EC 2.1.1.-)
GTP + S-Adenosyl-L-methionine + Reduced acceptor <=> (8S)-3',8-Cyclo-7,8-dihydroguanosine 5'-triphosphate + 5'-Deoxyadenosine + L-Methionine + Acceptor (R09394, EC 4.1.99.22)
S-Adenosyl-L-methionine + Iodide + H+ <=> S-Adenosyl-L-homocysteine + Methyl iodide (R09523, EC 2.1.1.165)
S-Adenosyl-L-methionine + Malonyl-[acyl-carrier protein] <=> S-Adenosyl-L-homocysteine + Malonyl-[acp] methyl ester (R09543, EC 2.1.1.197)
4'-O-Demethylrebeccamycin + S-Adenosyl-L-methionine <=> Rebeccamycin + S-Adenosyl-L-homocysteine (R09569, EC 2.1.1.164)
2 S-Adenosyl-L-methionine + Tricetin <=> 2 S-Adenosyl-L-homocysteine + Tricin (R09611, EC 2.1.1.175)
S-Adenosyl-L-methionine + Tricetin <=> S-Adenosyl-L-homocysteine + 3'-O-Methyltricetin (R09612, EC 2.1.1.169, 2.1.1.175)
S-Adenosyl-L-methionine + 3'-O-Methyltricetin <=> S-Adenosyl-L-homocysteine + Tricin (R09613, EC 2.1.1.169, 2.1.1.175)
S-Adenosyl-L-methionine + Fluoride <=> 5'-Deoxy-5'-fluoroadenosine + L-Methionine (R09637, EC 2.5.1.63)
S-Adenosyl-L-methionine + Cl- <=> 5-Deoxy-5-chloroadenosine + L-Methionine (R09639, EC 2.5.1.94)
S-Adenosyl-L-methionine + Tricin <=> S-Adenosyl-L-homocysteine + 3',4',5'-O-Trimethyltricetin (R09678, EC 2.1.1.169)
3 S-Adenosyl-L-methionine + Tricetin <=> 3 S-Adenosyl-L-homocysteine + 3',4',5'-O-Trimethyltricetin (R09679, EC 2.1.1.169)
Demethylmenaquinol + S-Adenosyl-L-methionine <=> Menaquinol + S-Adenosyl-L-homocysteine (R09736, EC 2.1.1.163)
S-Adenosyl-L-methionine + 2-Methoxy-6-all-trans-polyprenyl-1,4-benzoquinol <=> S-Adenosyl-L-homocysteine + 5-Methoxy-2-methyl-3-(all-trans-polyprenyl)benzene-1,4-diol (R09737, EC 2.1.1.201)
S-Adenosyl-L-methionine + Naringenin <=> S-Adenosyl-L-homocysteine + Sakuranetin (R09791, EC 2.1.1.232)
S-Adenosyl-L-methionine + 4'-Hydroxyflavanone <=> S-Adenosyl-L-homocysteine + 4'-Methoxyflavanone (R09792, EC 2.1.1.231)
dTDP-3-amino-3,6-dideoxy-alpha-D-galactopyranose + 2 S-Adenosyl-L-methionine <=> dTDP-3-dimethylamino-3,6-dideoxy-alpha-D-galactopyranose + 2 S-Adenosyl-L-homocysteine (R09821, EC 2.1.1.236)
Mycinamicin VI + S-Adenosyl-L-methionine <=> Mycinamicin III + S-Adenosyl-L-homocysteine (R09822, EC 2.1.1.238)
Mycinamicin III + S-Adenosyl-L-methionine <=> Mycinamicin IV + S-Adenosyl-L-homocysteine (R09823, EC 2.1.1.237)
S-Adenosyl-L-methionine + N-Demethylansamitocin P-3 <=> S-Adenosyl-L-homocysteine + Ansamitocin P-3 (R09856, EC 2.1.1.-)
S-Adenosyl-L-methionine + Resveratrol <=> S-Adenosyl-L-homocysteine + 3-Methoxy-4',5-dihydroxy-trans-stilbene (R09870, EC 2.1.1.240)
S-Adenosyl-L-methionine + 3-Methoxy-4',5-dihydroxy-trans-stilbene <=> S-Adenosyl-L-homocysteine + Pterostilbene (R09871, EC 2.1.1.240)
2 S-Adenosyl-L-methionine + Resveratrol <=> 2 S-Adenosyl-L-homocysteine + Pterostilbene (R09872, EC 2.1.1.240)
S-Adenosyl-L-methionine + 5-Guanidino-2-oxopentanoate <=> S-Adenosyl-L-homocysteine + (3R)-5-Guanidino-3-methyl-2-oxopentanoate (R09939, EC 2.1.1.243)
S-Adenosyl-L-methionine + Geranyl diphosphate <=> S-Adenosyl-L-homocysteine + (E)-2-Methylgeranyl diphosphate (R09940, EC 2.1.1.255)
2 S-Adenosyl-L-methionine + Glycine <=> 2 S-Adenosyl-L-homocysteine + N,N-Dimethylglycine (R10060, EC 2.1.1.156)
2 S-Adenosyl-L-methionine + Sarcosine <=> 2 S-Adenosyl-L-homocysteine + Betaine (R10061, EC 2.1.1.157)
3 S-Adenosyl-L-methionine + Glycine <=> 3 S-Adenosyl-L-homocysteine + Betaine (R10062, EC 2.1.1.162)
4-(3-Methylbut-2-enyl)-L-tryptophan + S-Adenosyl-L-methionine <=> 4-Dimethylallyl-L-abrine + S-Adenosyl-L-homocysteine (R10166, EC 2.1.1.261)
S-Adenosyl-L-methionine + Squalene <=> S-Adenosyl-L-homocysteine + 3-Methyl-1,2-didehydro-2,3-dihydrosqualene (R10167, EC 2.1.1.262)
S-Adenosyl-L-methionine + 3-Methyl-1,2-didehydro-2,3-dihydrosqualene <=> S-Adenosyl-L-homocysteine + 3,22-Dimethyl-1,2,23,24-tetradehydro-2,3,22,23-tetrahydrosqualene (R10168, EC 2.1.1.262)
2 S-Adenosyl-L-methionine + Squalene <=> 2 S-Adenosyl-L-homocysteine + 3,22-Dimethyl-1,2,23,24-tetradehydro-2,3,22,23-tetrahydrosqualene (R10169, EC 2.1.1.262)
S-Adenosyl-L-methionine + C30 Botryococcene <=> S-Adenosyl-L-homocysteine + 3-Methyl-1,2-didehydro-2,3-dihydrobotryococcene (R10195, EC 2.1.1.263)
S-Adenosyl-L-methionine + 3-Methyl-1,2-didehydro-2,3-dihydrobotryococcene <=> S-Adenosyl-L-homocysteine + 3,20-Dimethyl-1,2,21,22-tetradehydro-2,3,20,21-tetrahydrobotryococcene (R10196, EC 2.1.1.263)
S-Adenosyl-L-methionine + C30 Botryococcene <=> S-Adenosyl-L-homocysteine + 20-Methyl-21,22-didehydro-20,21-dihydrobotryococcene (R10197, EC 2.1.1.263)
S-Adenosyl-L-methionine + 20-Methyl-21,22-didehydro-20,21-dihydrobotryococcene <=> S-Adenosyl-L-homocysteine + 3,20-Dimethyl-1,2,21,22-tetradehydro-2,3,20,21-tetrahydrobotryococcene (R10198, EC 2.1.1.263)
2 S-Adenosyl-L-methionine + C30 Botryococcene <=> 2 S-Adenosyl-L-homocysteine + 3,20-Dimethyl-1,2,21,22-tetradehydro-2,3,20,21-tetrahydrobotryococcene (R10199, EC 2.1.1.263)
alpha-D-Ribose 1-methylphosphonate 5-phosphate + S-Adenosyl-L-methionine + Reduced acceptor <=> alpha-D-Ribose 1,2-cyclic phosphate 5-phosphate + Methane + L-Methionine + 5'-Deoxyadenosine + Acceptor (R10204, EC 4.7.1.1)
S-Adenosyl-L-methionine + tRNA 7-aminomethyl-7-carbaguanine <=> L-Methionine + Adenine + Epoxyqueuosine in tRNA (R10220, EC 2.4.99.17)
L-Tyrosine + S-Adenosyl-L-methionine + Reduced acceptor <=> Iminoglycine + 4-Cresol + 5'-Deoxyadenosine + L-Methionine + Acceptor (R10246, EC 4.1.99.19)
Eugenol + S-Adenosyl-L-methionine <=> Methyleugenol + S-Adenosyl-L-homocysteine (R10250, EC 2.1.1.146)
Chavicol + S-Adenosyl-L-methionine <=> Estragole + S-Adenosyl-L-homocysteine (R10251, EC 2.1.1.146)
Isochavicol + S-Adenosyl-L-methionine <=> Anethole + S-Adenosyl-L-homocysteine (R10252, EC 2.1.1.279)
3 S-Adenosyl-L-methionine + Peptide 2-(3-carboxy-3-aminopropyl)-L-histidine <=> 3 S-Adenosyl-L-homocysteine + Peptide diphthine (R10306, EC 2.1.1.98)
S-Adenosyl-L-methionine + Dihydrosterigmatocystin <=> S-Adenosyl-L-homocysteine + Dihydro-O-methylsterigmatocystin (R10307, EC 2.1.1.110)
S-Adenosyl-L-methionine + Dihydrodemethylsterigmatocystin <=> S-Adenosyl-L-homocysteine + Dihydrosterigmatocystin (R10403, EC 2.1.1.109)
S-Adenosyl-L-methionine <=> S-Adenosyl-L-homocysteine (R10404, EC 2.1.1.-)
S-Adenosyl-L-methionine + Phenylpyruvate <=> S-Adenosyl-L-homocysteine + (3S)-2-Oxo-3-phenylbutanoate (R10431, EC 2.1.1.281)
S-Adenosyl-L-methionine + 7-(Hydroxymethyl)bacteriochlorophyllide c + H2O <=> 7-(Dihydroxymethyl)bacteriochlorophyllide c + 5'-Deoxyadenosine + L-Methionine (R10437, EC 1.17.98.2)
S-Adenosyl-L-methionine + Benzoate <=> S-Adenosyl-L-homocysteine + Methyl benzoate (R10447, EC 2.1.1.273)
S-Adenosyl-L-methionine + Salicylate <=> S-Adenosyl-L-homocysteine + Methyl salicylate (R10448, EC 2.1.1.274)
S-Adenosyl-L-methionine + Gibberellin A9 <=> S-Adenosyl-L-homocysteine + Methyl gibberellin A9 (R10449, EC 2.1.1.275)
S-Adenosyl-L-methionine + Gibberellin A4 <=> S-Adenosyl-L-homocysteine + Methyl gibberellin A4 (R10450, EC 2.1.1.276)
S-Adenosyl-L-methionine + Anthranilate <=> S-Adenosyl-L-homocysteine + O-Methyl anthranilate (R10451, EC 2.1.1.277)
S-Adenosyl-L-methionine + Indole-3-acetate <=> S-Adenosyl-L-homocysteine + Methyl (indol-3-yl)acetate (R10452, EC 2.1.1.278)
S-Adenosyl-L-methionine + 8-Demethylnovobiocic acid <=> S-Adenosyl-L-homocysteine + Novobiocic acid (R10454, EC 2.1.1.284)
S-Adenosyl-L-methionine + L-Histidine-[translation elongation factor 2] <=> 5'-Methylthioadenosine + Peptide 2-(3-carboxy-3-aminopropyl)-L-histidine (R10455, EC 2.5.1.108)
S-Adenosyl-L-methionine + Emodin <=> S-Adenosyl-L-homocysteine + Questin (R10472, EC 2.1.1.283)
S-Adenosyl-L-methionine + gamma-Tocotrienol <=> S-Adenosyl-L-homocysteine + alpha-Tocotrienol (R10491, EC 2.1.1.95)
S-Adenosyl-L-methionine + delta-Tocotrienol <=> S-Adenosyl-L-homocysteine + beta-Tocotrienol (R10492, EC 2.1.1.95)
2 ATP + S-Adenosyl-L-methionine + Anthranilate + L-Phenylalanine <=> Cyclopeptine + 2 AMP + 2 Diphosphate + S-Adenosyl-L-homocysteine (R10495, EC 6.3.2.40)
S-Adenosyl-L-methionine + Adenine in rRNA <=> S-Adenosyl-L-homocysteine + N1-Methyladenine in rRNA (R10497, EC 2.1.1.286, 2.1.1.287)
S-Adenosyl-L-methionine + 7-[(3S)-3-Amino-3-carboxypropyl]-4-demethylwyosine in tRNA(Phe) <=> S-Adenosyl-L-homocysteine + 7-[(3S)-(3-Amino-3-carboxypropyl)]wyosine in tRNA(Phe) (R10498, EC 2.1.1.282)
S-Adenosyl-L-methionine + L-Histidine <=> S-Adenosyl-L-homocysteine + Nalpha-Methylhistidine (R10523, EC 2.1.1.44)
S-Adenosyl-L-methionine + Nalpha-Methylhistidine <=> S-Adenosyl-L-homocysteine + N,N-Dimethylhistidine (R10524, EC 2.1.1.44)
3-Methylbutanoyl-CoA + S-Adenosyl-L-methionine <=> CoA + 5'-Methylthioadenosine + N-Isovaleryl-L-homoserine lactone (R10526, EC 2.3.1.228)
p-Coumaroyl-CoA + S-Adenosyl-L-methionine <=> CoA + 5'-Methylthioadenosine + N-(4-Coumaroyl)-L-homoserine lactone (R10529, EC 2.3.1.229)
N1-Methylguanine in tRNA(Phe) + Pyruvate + S-Adenosyl-L-methionine <=> 4-Demethylwyosine in tRNA(Phe) + L-Methionine + 5'-Deoxyadenosine + CO2 + H2O (R10552, EC 4.1.3.44)
7-[(3S)-(3-Amino-3-carboxypropyl)]wyosine in tRNA(Phe) + S-Adenosyl-L-methionine <=> 7-[(3S)-3-Amino-3-(methoxycarbonyl)propyl]wyosine in tRNA(Phe) + S-Adenosyl-L-homocysteine (R10586, EC 2.1.1.290)
7-[(3S)-3-Amino-3-(methoxycarbonyl)propyl]wyosine in tRNA(Phe) + S-Adenosyl-L-methionine + CO2 <=> Wybutosine in tRNA(Phe) + S-Adenosyl-L-homocysteine (R10587, EC 2.3.1.231)
S-Adenosyl-L-methionine + 6-Hydroxytryprostatin B <=> S-Adenosyl-L-homocysteine + Tryprostatin A (R10588, EC 2.1.1.293)
(S)-Reticuline + S-Adenosyl-L-methionine <=> (S)-Laudanine + S-Adenosyl-L-homocysteine (R10605, EC 2.1.1.291)
(R)-Reticuline + S-Adenosyl-L-methionine <=> (-)-Laudanidine + S-Adenosyl-L-homocysteine (R10606, EC 2.1.1.291)
S-Adenosyl-L-methionine + 4-Demethylwyosine in tRNA(Phe) <=> 5'-Methylthioadenosine + 7-[(3S)-3-Amino-3-carboxypropyl]-4-demethylwyosine in tRNA(Phe) (R10611, EC 2.5.1.114)
tRNA containing 6-isopentenyladenosine + Sulfur donor + 2 S-Adenosyl-L-methionine <=> 2-Methylthio-N6-dimethylallyladenine in tRNA + S-Adenosyl-L-homocysteine + L-Methionine + 5'-Deoxyadenosine (R10645, EC 2.8.4.3)
tRNA containing 6-isopentenyladenosine + Sulfur donor + S-Adenosyl-L-methionine <=> 2-Thio-N6-dimethylallyladenine in tRNA + L-Methionine + 5'-Deoxyadenosine (R10646, EC 2.8.4.3)
2-Thio-N6-dimethylallyladenine in tRNA + S-Adenosyl-L-methionine <=> 2-Methylthio-N6-dimethylallyladenine in tRNA + S-Adenosyl-L-homocysteine (R10647, EC 2.8.4.3)
N6-L-Threonylcarbamoyladenine in tRNA + Sulfur donor + 2 S-Adenosyl-L-methionine <=> 2-Methylthio-N6-L-threonylcarbamoyladenine in tRNA + S-Adenosyl-L-homocysteine + L-Methionine + 5'-Deoxyadenosine (R10649, EC 2.8.4.5)
N6-L-Threonylcarbamoyladenine in tRNA + Sulfur donor + S-Adenosyl-L-methionine <=> 2-Thio-N6-L-threonylcarbamoyladenine in tRNA + L-Methionine + 5'-Deoxyadenosine (R10650, EC 2.8.4.5)
2-Thio-N6-L-threonylcarbamoyladenine in tRNA + S-Adenosyl-L-methionine <=> 2-Methylthio-N6-L-threonylcarbamoyladenine in tRNA + S-Adenosyl-L-homocysteine (R10651, EC 2.8.4.5)
[Ribosomal protein uS12]-L-aspartate + Sulfur donor + 2 S-Adenosyl-L-methionine + Reduced acceptor <=> [Ribosomal protein uS12]-3-methylthioaspartate + S-Adenosyl-L-homocysteine + L-Methionine + 5'-Deoxyadenosine + Acceptor (R10652, EC 2.8.4.4)
S-Adenosyl-L-methionine + 3-O-Phospho-alpha-D-Man-(1->2)-alpha-D-Man-(1->2)-[alpha-D-Man-(1->3)-alpha-D-Man-(1->3)-alpha-D-Man-(1->2)-alpha-D-Man-(1->2)]n-alpha-D-Man-(1->3)-alpha-D-Man-(1->3)-alpha-D-Man-(1->3)-alpha-D-GlcNAc-diphospho-ditrans,octacis-undecaprenol <=> S-Adenosyl-L-homocysteine + 3-O-Methylphospho-alpha-D-Man-(1->2)-alpha-D-Man-(1->2)-[alpha-D-Man-(1->3)-alpha-D-Man-(1->3)-alpha-D-Man-(1->2)-alpha-D-Man-(1->2)]n-alpha-D-Man-(1->3)-alpha-D-Man-(1->3)-alpha-D-Man-(1->3)-alpha-D-GlcNAc-diphospho-ditrans,octacis-undecaprenol (R10658, EC 2.1.1.294)
S-Adenosyl-L-methionine + 3-[(1-Carboxyvinyl)oxy]benzoate + H2O <=> 6-Amino-6-deoxyfutalosine + L-Methionine + HCO3- (R10667, EC 2.5.1.120)
S-Adenosyl-L-methionine + (+/-)-Pavine <=> S-Adenosyl-L-homocysteine + N-Methylpavine (R10680, EC 2.1.1.300)
